L-valine biosynthesis in Clostridioides difficile (strain 630) (Peptoclostridium difficile)

Class: Amino-acid biosynthesis

Sub-pathway: L-valine from pyruvate
Step 2 of 4: Ketol-acid reductoisomerase (NADP(+)), gene ilvC (CD630_15650), UniProt Q18C83, EC 1.1.1.86
  (2R)-2,3-dihydroxy-3-methylbutanoate + NADP(+) = (2S)-2-acetolactate + NADPH + H(+) [RHEA:22068]
  (2R,3R)-2,3-dihydroxy-3-methylpentanoate + NADP(+) = (S)-2-ethyl-2-hydroxy-3-oxobutanoate + NADPH + H(+) [RHEA:13493]
  Cofactors: Mg(2+)
  Function: Involved in the biosynthesis of branched-chain amino acids (BCAA). Catalyzes an alkyl-migration followed by a ketol-acid reduction of (S)-2-acetolactate (S2AL) to yield (R)-2,3-dihydroxy-isovalerate. In the isomerase reaction, S2AL is rearranged via a Mg-dependent methyl migration to produce 3-hydroxy-3-methyl-2-ketobutyrate (HMKB). In the reductase reaction, this 2-ketoacid undergoes a metal-dependent reduction by NADPH to yield (R)-2,3-dihydroxy-isovalerate.
  Evidence for the pathway: by sequence model
